Regulator: UHRF2
Type: protein
Organism: Homo sapiens
Identifier: Q96PU4
Protein name: E3 ubiquitin-protein ligase UHRF2

Targets:
1. UHRF2 destabilizes PCNP by polyubiquitination. PMID 31487123
2. UHRF2 destabilizes CCND1 by ubiquitination. PMID 21952639
3. UHRF2 destabilizes CCNE1 by ubiquitination. PMID 21952639